# 6-lactoyl-5,6,7,8-tetrahydropterin:NADP+ 2'-oxidoreductase
KEGG reaction R04285

Equation
6-Lactoyl-5,6,7,8-tetrahydropterin + NADP+ <=> 6-Pyruvoyltetrahydropterin + NADPH + H+

Compounds
- NADPH (C00005, C21H30N7O17P3)
- NADP+ (C00006, C21H29N7O17P3)
- H+ (C00080, H)
- 6-Pyruvoyltetrahydropterin (C03684, C9H11N5O3)
- 6-Lactoyl-5,6,7,8-tetrahydropterin (C04244, C9H13N5O3)

Substrate-product pairs
- NADPH / NADP+ (RC00001)
- 6-Pyruvoyltetrahydropterin / 6-Lactoyl-5,6,7,8-tetrahydropterin (RC00205)

Pathways
- Folate biosynthesis (map00790)
- Metabolic pathways (map01100)

Enzymes
- carbonyl reductase (NADPH) (EC 1.1.1.184)
- aldose reductase (EC 1.1.1.21)
- 6-pyruvoyltetrahydropterin 2'-reductase (EC 1.1.1.220)

Orthologs
- aldehyde reductase (AKR1B, K00011): human AKR1B1, AKR1B15, AKR1B10
- carbonyl reductase 1 (CBR1, K00079): human CBR1; Arabidopsis AT3G59710, AT5G51030, AT5G61830

Cross-references
- RHEA: 11775

References
- Werner ER et al. Tetrahydrobiopterin: biochemistry and pathophysiology. Biochem J 438:397-414 (2011) PMID:21867484
- Auerbach G et al. The 1.25 A crystal structure of sepiapterin reductase reveals its binding mode to pterins and brain neurotransmitters. EMBO J 16:7219-30 (1997) PMID:9405351
- Takikawa S et al. Biosynthesis of tetrahydrobiopterin. Purification and characterization of 6-pyruvoyl-tetrahydropterin synthase from human liver. Eur J Biochem 161:295-302 (1986) PMID:3536512
